# Protein NapD (napD, b2207, UniProt P0A9I5)

Organism: Escherichia coli K-12 MG1655
General function: negative regulation of protein transport
Specific function: Plays a role in the correct assembly of subunits of the periplasmic NapAB enzyme.

## Gene Ontology
Function: cytoplasm; negative regulation of protein transport; signal sequence binding